Proposed pathway for biosynthesis of cyclothiazomycin
Identification and Analysis of the Biosynthetic Gene Cluster Encoding the Thiopeptide Antibiotic Cyclothiazomycin in Streptomyces hygroscopicus 10-22  . Jiang Wang, et al. Appl Environ Microbiol. 2010 Apr;76(7):2335-2344. PMC2849233, F4

Proposed pathway for biosynthesis of cyclothiazomycin. Eight proteins, CltB, CltC, CltD, CltE, CltF CltG, CltM, and CltN, are the candidate enzymes involved in posttranslational modification, and one transport protein, CltO, is predicted to transport the final product. Reaction a, dehydration reaction to produce thiazolines (red); reaction b, selective dehydrogenation reaction to produce thiazoles (green); reaction c, dehydration reaction to produce dehydroamino acids (blue); reaction d, simultaneous hetero-Diels-Alder cyclization and LP cleavage to produce a dehydropiperidine intermediate (purple); reaction e, deamination of the amino group generated by LP cleavage to form a trisubstituted pyridine (purple); reaction f, Michael addition reaction to generate the putative thioether intermediate; reaction g, molecular rearrangement suggested to generate a tertiary thioether.

Automatic matches of the figure's words to Homo sapiens gene names (unchecked): RPS11, PLAC8, FMN1, CYTL1, C3
